ABO (Homo sapiens): relations recorded in HumanCyc
Pathway Commons derived these pairs by rule from the database's reactions. Any PMIDs belong to those reactions, and may not test the pair.

ABO catalyses a step that follows the step catalysed by GALE [PMID 2121736, 15175331]; NAGA [PMID 2121736, 2174888].
ABO catalyses a step that precedes the step catalysed by NAGA [PMID 2121736, 2174888]; NME1 [PMID 2121736, 9924799]; NME2 [PMID 2121736, 9924799]; NME2P1 [PMID 2121736]; NME3 [PMID 2121736]; NME4 [PMID 2121736, 9098850]; NME5 [PMID 2121736]; NME6 [PMID 2121736]; NME7 [PMID 2121736]; RRM1 [PMID 2121736, 16376858]; RRM2 [PMID 2121736, 16376858]; RRM2B [PMID 2121736].
ABO controls consumption of alpha-L-fucosyl-(1->2)-beta-D-galactosyl group [PMID 2121736].
ABO controls production of N-acetyl-alpha-D-galactosaminyl-(1->3)-[alpha-L-fucosyl-(1->2)]-beta-D-galactose derivative [PMID 2121736].